Relations of Homo sapiens TMEM17 in Comparative Toxicogenomics Database, through Pathway Commons
Gene-to-gene relations here were derived automatically, often by joining two papers through a shared chemical. They need not mean that one gene acts on the other.

TMEM17 has its expression controlled by NOG [PMID 27188386].
TMEM17 is affected by carbamazepine [PMID 25979313]; crocidolite asbestos [PMID 29523930]; cyclosporin A [PMID 20106945, 27989131]; dorsomorphin [PMID 27188386]; methylmercury chloride [PMID 28001369]; nickel atom [PMID 24768652, 25583101]; temozolomide [PMID 31758290]; valproic acid [PMID 17292431, 25979313, 26272509, 27188386].